Vitamin U
Rattus norvegicus, Comparative Toxicogenomics Database, MeSH D014814

Vitamin U results in decreased activity of protein:
- Gsr (PMID 35833322)

Vitamin U results in increased expression of protein:
- Il1b (PMID 34420476)

Vitamin U results in decreased lipidation of protein:
- Map1lc3b (PMID 34420476)

Interactions in context:
- Vitamin U inhibits the reaction [Galactosamine results in increased activity of ACHE protein] (PMID 35673974)
- Vitamin U inhibits the reaction [Pentylenetetrazole results in increased activity of ACHE protein] (PMID 35833322)
- [Valproic Acid co-treated with Vitamin U] results in increased cleavage of CASP3 protein (PMID 34420476)
- Vitamin U inhibits the reaction [Galactosamine results in decreased activity of CAT protein] (PMID 35673974)
- Vitamin U inhibits the reaction [Pentylenetetrazole results in increased activity of CAT protein] (PMID 35833322)
- Vitamin U inhibits the reaction [Valproic Acid results in decreased activity of CAT protein] (PMID 34420476)
- Vitamin U inhibits the reaction [Galactosamine results in decreased activity of GSR protein] (PMID 35673974)
- Vitamin U inhibits the reaction [Pentylenetetrazole results in increased activity of GSR protein] (PMID 35833322)
- Vitamin U inhibits the reaction [Valproic Acid results in decreased activity of GSR protein] (PMID 25504687, 34420476)
- [Valproic Acid co-treated with Vitamin U] results in increased expression of IL1B protein (PMID 34420476)
- Vitamin U inhibits the reaction [Galactosamine results in increased activity of MPO protein] (PMID 35673974)
- Vitamin U inhibits the reaction [Pentylenetetrazole results in increased activity of MPO protein] (PMID 35833322)
- Vitamin U inhibits the reaction [Valproic Acid results in decreased cleavage of PARP1 protein] (PMID 34420476)
- Vitamin U inhibits the reaction [Galactosamine results in increased activity of XDH protein] (PMID 35673974)
- Vitamin U inhibits the reaction [Pentylenetetrazole results in increased activity of XDH protein] (PMID 35833322)

Effects on cell and tissue processes:
- Vitamin U inhibits the reaction [Valproic Acid results in increased alditol:NADP+ 1-oxidoreductase activity], in Lens, Crystalline (PMID 25504687)
- Vitamin U inhibits the reaction [Galactosamine results in decreased arylesterase activity], in Brain (PMID 35673974)
- Vitamin U inhibits the reaction [Galactosamine results in decreased carbonate dehydratase activity], in Cerebellum (PMID 35673974)
- Vitamin U inhibits the reaction [Valproic Acid results in decreased cell population proliferation], in Liver, Hepatocytes (PMID 34420476)
- Vitamin U inhibits the reaction [Galactosamine results in increased detection of oxidative stress], in Brain (PMID 35673974)
- Vitamin U inhibits the reaction [Pentylenetetrazole results in increased detection of oxidative stress], in Brain (PMID 35833322)
- Vitamin U inhibits the reaction [[Pentylenetetrazole results in increased detection of oxidative stress] which results in increased abundance of Nitric Oxide], in Brain (PMID 35833322)
- Vitamin U inhibits the reaction [[Pentylenetetrazole results in increased detection of oxidative stress] which results in increased abundance of Reactive Oxygen Species], in Brain (PMID 35833322)
- Vitamin U inhibits the reaction [Valproic Acid results in increased D-sorbitol dehydrogenase (acceptor) activity], in Lens, Crystalline (PMID 25504687)
- Vitamin U affects glutathione metabolic process, in Brain (PMID 35673974)
- [Vitamin U affects glutathione metabolic process] which results in decreased abundance of Glutathione, in Brain (PMID 35673974)
- Vitamin U inhibits the reaction [[Galactosamine affects glutathione metabolic process] which results in decreased abundance of Glutathione], in Brain (PMID 35673974)
- Vitamin U inhibits the reaction [[Pentylenetetrazole affects glutathione metabolic process] which results in increased abundance of Glutathione], in Brain (PMID 35833322)
- Vitamin U inhibits the reaction [[Valproic Acid affects glutathione metabolic process] which results in decreased abundance of Glutathione], in Lens, Crystalline (PMID 25504687)
- Vitamin U inhibits the reaction [Galactosamine results in decreased glutathione peroxidase activity], in Brain (PMID 35673974)
- Vitamin U inhibits the reaction [Pentylenetetrazole results in increased glutathione peroxidase activity], in Brain (PMID 35833322)
- Vitamin U inhibits the reaction [Valproic Acid results in decreased glutathione peroxidase activity], in Liver (PMID 34420476)
- Vitamin U inhibits the reaction [Valproic Acid results in decreased glutathione peroxidase activity], in Lens, Crystalline (PMID 25504687)
- Vitamin U results in decreased glutathione peroxidase activity, in Brain (PMID 35833322)
- Vitamin U inhibits the reaction [Galactosamine results in decreased glutathione transferase activity], in Brain (PMID 35673974)
- Vitamin U inhibits the reaction [Valproic Acid results in decreased glutathione transferase activity], in Lens, Crystalline (PMID 25504687)
- Vitamin U inhibits the reaction [Galactosamine results in increased lactate dehydrogenase activity], in Brain (PMID 35673974)
- Vitamin U inhibits the reaction [Valproic Acid results in increased leukocyte migration involved in inflammatory response], in Liver (PMID 34420476)
- Vitamin U inhibits the reaction [[Valproic Acid results in increased lipid oxidation] which results in increased abundance of Malondialdehyde], in Lens, Crystalline (PMID 25504687)
- Vitamin U inhibits the reaction [Valproic Acid results in increased necrotic cell death], in Liver (PMID 34420476)
- [Vitamin U co-treated with Valproic Acid] results in decreased protein-glutamine gamma-glutamyltransferase activity, in Liver (PMID 34420476)
- Vitamin U inhibits the reaction [Galactosamine results in increased protein oxidation], in Brain (PMID 35673974)
- Vitamin U inhibits the reaction [[Galactosamine affects reactive oxygen species metabolic process] which results in increased abundance of Reactive Oxygen Species], in Brain (PMID 35673974)
- Vitamin U inhibits the reaction [Galactosamine results in decreased superoxide dismutase activity], in Brain (PMID 35673974)
- Vitamin U inhibits the reaction [Pentylenetetrazole results in increased superoxide dismutase activity], in Brain (PMID 35833322)
- Vitamin U inhibits the reaction [Valproic Acid results in decreased superoxide dismutase activity], in Liver (PMID 34420476)
- Vitamin U inhibits the reaction [Valproic Acid results in decreased superoxide dismutase activity], in Lens, Crystalline (PMID 25504687)
